mTOR signaling pathway regulated by CDDO-Me in Ec109 cells
The therapeutic response of CDDO-Me in the esophageal squamous cell carcinoma (ESCC) cells is mediated by CaMKIIα. Yan-Yang Wang, et al. Am J Transl Res. 2016;8(4):1695-1707. PMC4859898, F4

mTOR signaling pathway regulated by CDDO-Me in Ec109 cells. Notes: Ec109 cells were treated with 0.5 μM CDDO-Me for 24 hours and the protein samples were subject to quantitative proteomic analysis. Red indicates an upregulation; green indicates a downregulation. The intensity of green and red molecule colors indicates the degree of down- or upregulation, respectively. Solid arrows indicate direct interaction and dashed arrows indicate indirect interaction. Abbreviation: CDDO-Me, methyl ester of 2-cyano-3,12-dioxoolean-1,9-dien-28-oic acid; mTOR, mammalian target of rapamycin.

Possible Homo sapiens genes, matched automatically to the figure's text: MTOR, TSC2, PC, FEB1, RICTOR, RHEB, EIF4B, ATG13, ELF3, EIF4E
